RHEA:62388: exo beta-1,2-glucooligosaccharide sophorohydrolase (non-reducing end)

Enzyme classification: EC 3.2.1.214, exo beta-1,2-glucooligosaccharide sophorohydrolase (non-reducing end)
Equation: [(1->2)-beta-D-glucosyl](n) + H2O = [(1->2)-beta-D-glucosyl](n-2) + sophorose
Left side:
- [(1->2)-beta-D-glucosyl](n): POLYMER:11881; formula H2O(C6H10O5)n, charge (0)(0)n; polymer of CHEBI:27517
- H2O [water]: CHEBI:15377; formula H2O, charge 0; SMILES O
Right side:
- [(1->2)-beta-D-glucosyl](n-2): POLYMER:16082; formula H2O(C6H10O5)n-2, charge (0)(0)n-2; polymer of CHEBI:27517
- sophorose: CHEBI:1230; formula C12H22O11, charge 0; SMILES OC[C@H]1O[C@@H](O[C@H]2C(O)O[C@H](CO)[C@@H](O)[C@@H]2O)[C@H](O)[C@@H](O)[C@@H]1O
Status: approved, chemically balanced.
Cross-references: MetaCyc RXN-21051

Enzymes curated in Swiss-Prot (1 proteins, 1 organisms):
- Parabacteroides distasonis (strain ATCC 8503 / DSM 20701 / CIP 104284 / JCM 5825 / NCTC 11152): BDI_3064, Exo beta-1,2-glucooligosaccharide sophorohydrolase (non-reducing end) (A6LGF6; experimental; PMID:29763309)

Literature: PMID:29763309
